# methanesulfonate monooxygenase subunit beta
KEGG ortholog K16969
Symbol: msmB
EC: 1.14.13.111

## Reactions catalysed
Methanesulfonic acid + NADH + H+ + Oxygen <=> Formaldehyde + NAD+ + Sulfite + H2O (R09513)

## Pathways
Sulfur metabolism (map00920)
Metabolic pathways (map01100)
Microbial metabolism in diverse environments (map01120)

## Functional classification
Enzymes > 1. Oxidoreductases > 1.14  Acting on paired donors, with incorporation or reduction of molecular oxygen > 1.14.13  With NADH or NADPH as one donor, and incorporation of one atom of oxygen into the other donor > 1.14.13.111  methanesulfonate monooxygenase (NADH)

## Cross-references
GO: 0018648

## References
de Marco P et al. Molecular analysis of a novel methanesulfonic acid monooxygenase from the methylotroph Methylosulfonomonas methylovora. J Bacteriol 181:2244-51 (1999) doi:10.1128/JB.181.7.2244-2251.1999
Baxter NJ et al. Duplicate copies of genes encoding methanesulfonate monooxygenase in Marinosulfonomonas methylotropha strain TR3 and detection of methanesulfonate utilizers in the environment. Appl Environ Microbiol 68:289-96 (2002) doi:10.1128/AEM.68.1.289-296.2002
